MNXR176034: RXN-11417.c

Reaction: 7-methylthioheptanonitrile oxide + H(+) + NADPH = (E)-7-(methylsulfanyl)heptanal oxime + NADP(+) + H2O
Mass and charge balanced.
Compounds:
- 7-methylthioheptanonitrile oxide (MNXM1105006; seedM:cpd23398), C8H17NO2S, charge 0, SMILES CSCCCCCCC[N+](=O)[O-]
- H(+) (MNXM1; mnx:PROTON), H, charge 1, SMILES [H+]
- NADPH (MNXM738702; chebi:57783), C21H26N7O17P3, charge -4, SMILES NC(=O)C1=CN([C@@H]2O[C@H](COP(=O)([O-])OP(=O)([O-])OC[C@H]3O[C@@H](N4C=NC5=C4N=CN=C5N)[C@H](OP(=O)([O-])[O-])[C@@H]3O)[C@@H](O)[C@H]2O)C=CC1
- (E)-7-(methylsulfanyl)heptanal oxime (MNXM3520; chebi:134683), C8H17NOS, charge 0, SMILES CSCCCCCC/C=N/O
- NADP(+) (MNXM5; chebi:58349), C21H25N7O17P3, charge -3, SMILES NC(=O)C1=CC=C[N+]([C@@H]2O[C@H](COP(=O)([O-])OP(=O)([O-])OC[C@H]3O[C@@H](N4C=NC5=C4N=CN=C5N)[C@H](OP(=O)([O-])[O-])[C@@H]3O)[C@@H](O)[C@H]2O)=C1
- H2O (WATER; mnx:WATER), H2O, charge 0, SMILES [H]O[H]

The same reaction in each source database:
- ModelSEED rxn21802 (RXN-11417.c): H2O + NADP + 7-Methylthioheptanaldoxime = NADPH + 2 H+ + 7-methylthioheptanonitrile oxide
- ModelSEED rxn21803 (RXN-11417.v): H2O + NADP + 7-Methylthioheptanaldoxime = NADPH + 2 H+ + 7-methylthioheptanonitrile oxide
